Relations of Homo sapiens CAPZA3 in Comparative Toxicogenomics Database, through Pathway Commons
This database curates links between chemicals and genes. Its gene-to-gene pairs are inferred by rule, often only because both genes are linked to the same chemical, so the cited papers may not show a direct effect.

CAPZA3 is affected by CGP 52608 [PMID 28238834]; benzo[a]pyrene [PMID 27901495]; bisphenol A [PMID 31601247]; nickel atom [PMID 24768652, 25583101].
CAPZA3 is in a complex with RORA.